Ganglio sphingolipid metabolism
Organism: Bos taurus. WikiPathways WP3219.
This pathway was inferred from Homo sapiens pathway WP1423 with a 97.0% conversion rate.
Classified as: sphingolipid metabolic pathway

Sphingolipids are metabolites used to make cell-cell and cell-substratum interactions possible. This pathway describes how they are synthesized.

How the pathway is wired (the order is not curated; it follows the arrows of the diagram):
1. LacCer leads to GM3 (catalysed by ST3GAL5)
2. LacCer leads to GA2 (catalysed by GALGT (B4GALNT1))
3. GM3 leads to GD3 (catalysed by ST8SIA1)
4. GM3 leads to GM2 (catalysed by GALGT (B4GALNT1))
5. GD3 leads to O-Acetylated GD3 (catalysed by SLC33A1)
6. GD3 leads to GT3 (catalysed by (ST8SIA3, ST8SIA5))
7. GD3 leads to GD2 (catalysed by GALGT (B4GALNT1))
8. GT3 leads to O-Acetylated GT3 (catalysed by SLC33A1)
9. GT3 leads to GT2 (catalysed by GALGT (B4GALNT1))
10. GT2 leads to GT1c (catalysed by B3GALT4)
11. GT1c leads to GQ1c (catalysed by (ST3GAL1, SIAT4B))
12. GQ1c leads to GP1c (catalysed by ST8SIA5)
13. GD2 leads to GD1b (catalysed by B3GALT4)
14. GD1b leads to Fuc-GD1b (catalysed by FUT1)
15. GD1b leads to Gal-GD1b (catalysed by A3GALT2)
16. GD1b leads to GT1b (catalysed by (ST3GAL1, SIAT4B))
17. GT1b leads to GQ1bA (catalysed by ST8SIA5)
18. GT1b leads to GQ1bA (catalysed by ST6GALNAC6)
19. GM2 leads to GM1a (catalysed by B3GALT4)
20. GM1a leads to GalNAc-GM1 (catalysed by GALGT (B4GALNT1))
21. GM1a leads to GD1aA (catalysed by ST6GALNAC6)
22. GM1a leads to Fuc-GM1
23. GM1a leads to GD1a (catalysed by (SIAT4B, ST3GAL1))
24. GD1a leads to GalNAc-GD1a (catalysed by GALGT (B4GALNT1))
25. GD1a leads to GT1a (catalysed by (ST8SIA5, ST8SIA1))
26. GD1a leads to GT1aA (catalysed by ST6GALNAC6)
27. GT1aA leads to GQ1bA (catalysed by ST8SIA5)
28. GA2 leads to GM2A
29. GA2 leads to GA1 (catalysed by B3GALT4)
30. GM2A leads to GM1A (with B3GALT4)
31. GM1A leads to GD1B (with ST8SIA1)
32. GA1 leads to GM1b (catalysed by (ST3GAL1, SIAT4B))
33. GM1b leads to GD1A (catalysed by ST6GALNAC6)
34. GM1b leads to GalNAc-GM1b (catalysed by GALGT (B4GALNT1))
35. GM1b leads to GD1c (catalysed by ST8SIA5)
36. GD1A leads to GT1aA (catalysed by ST3GAL5)
37. GalNAc-GM1b leads to Gal-GlcNAc-GM1b (catalysed by B3GALT1)

Also drawn, without a connecting line: ST6GALNAC6; FUT1

Members (13): B3GALT4, B4GALNT1, ST6GALNAC6, SLC33A1, FUT1, ST8SIA5, A3GALT2, SIAT4B, ST3GAL5, ST8SIA3, ST3GAL1, B3GALT1, ST8SIA1

Compounds: GT2 (PubChem-compound 53481325), GD3 (HMDB0004913), GQ1bA (HMDB0004928), GA2 (HMDB0004898), GM1a (HMDB0004855), GD1a (HMDB0004853), GM3 (HMDB0004844), GM1b (PubChem-compound 53239726), GQ1c (PubChem-compound 53481235), GT1b (HMDB0004927), GP1c, GA1 (HMDB0004910), GM2 (HMDB0004938), GD1b (HMDB0004926), GT1a (PubChem-compound 45259173), LacCer (HMDB0006750), GD2 (HMDB0004925), GT1c (PubChem-compound 53481295), GD1c, GT3 (PubChem-compound 53481355)

References:
- Merrill AH Jr (2002) De novo sphingolipid biosynthesis: a necessary, but dangerous, pathway. J Biol Chem. PMID 12011104